a mannosylerythritol lipid C (cpd44886) in ModelSEED biochemistry

formula C14H20O12R2, charge 0; SMILES *C(=O)OC1[C@H](OC(*)=O)[C@H](OC[C@H](O)[C@H](O)CO)O[C@H](CO)[C@H]1OC(C)=O

Synonyms: MEL-C

MetaCyc CPD-25642

Formed in:
- Acetyl-CoA + a mannosylerythritol lipid D <=> CoA + a mannosylerythritol lipid C (rxn58837)
Consumed in:
- Acetyl-CoA + a mannosylerythritol lipid C <=> CoA + a mannosylerythritol lipid A (rxn60635)